biotin--[methylmalonyl-CoA-carboxytransferase] ligase
Rhea reaction RHEA:23668

Enzyme classification: EC 6.3.4.9, biotin--[methylmalonyl-CoA-carboxytransferase] ligase
Equation: apo-[methylmalonyl-CoA:pyruvate carboxytransferase] + biotin + ATP = holo-[methylmalonyl-CoA:pyruvate carboxytransferase] + AMP + diphosphate + H(+)
Participants:
- apo-[methylmalonyl-CoA:pyruvate carboxytransferase]: GENERIC:10508; reactive part L-lysine residue (CHEBI:29969)
- biotin [biotinate]: CHEBI:57586; formula C10H15N2O3S, charge -1; SMILES O=C([O-])CCCC[C@@H]1SC[C@@H]2NC(=O)N[C@@H]21
- ATP [ATP(4−)]: CHEBI:30616; formula C10H12N5O13P3, charge -4; SMILES Nc1ncnc2c1ncn2[C@@H]1O[C@H](COP(=O)([O-])OP(=O)([O-])OP(=O)([O-])[O-])[C@@H](O)[C@H]1O
- holo-[methylmalonyl-CoA:pyruvate carboxytransferase]: GENERIC:10509; reactive part N(6)-biotinyl-L-lysine residue (CHEBI:83144)
- AMP [adenosine 5'-monophosphate(2−)]: CHEBI:456215; formula C10H12N5O7P, charge -2; SMILES Nc1ncnc2c1ncn2[C@@H]1O[C@H](COP(=O)([O-])[O-])[C@@H](O)[C@H]1O
- diphosphate [diphosphate(3−)]: CHEBI:33019; formula HO7P2, charge -3; SMILES O=P([O-])([O-])OP(=O)([O-])O
- H(+) [hydron]: CHEBI:15378; formula H, charge 1; SMILES [H+]
Reaction SMILES (left to right): *N[C@@H](CCCC[NH3+])C(*)=O.[H][C@]12CS[C@@H](CCCCC(=O)[O-])[C@@]1([H])NC(=O)N2.NC1=NC=NC2=C1N=CN2[C@@H]1O[C@H](COP(=O)([O-])OP(=O)([O-])OP(=O)([O-])[O-])[C@@H](O)[C@H]1O>>*N[C@@H](CCCCNC(=O)CCCC[C@@H]1SC[C@]2([H])NC(=O)N[C@]12[H])C(*)=O.NC1=NC=NC2=C1N=CN2[C@@H]1O[C@H](COP(=O)([O-])[O-])[C@@H](O)[C@H]1O.O=P([O-])([O-])OP(=O)([O-])O.[H+]
Status: approved, chemically balanced.
Gene Ontology function: GO:0004077 biotin--[biotin carboxyl-carrier protein] ligase activity
Cross-references: MetaCyc 6.3.4.9-RXN; KEGG R04563

Enzymes curated in Swiss-Prot (4 proteins, 4 organisms):
- Homo sapiens (Human): HLCS, Biotin--protein ligase (P50747; physiological direction left-to-right; curator inference; PMID:10590022)
- Mus musculus (Mouse): Hlcs, Biotin--protein ligase (Q920N2; physiological direction left-to-right; by similarity)
- Saccharomyces cerevisiae (strain ATCC 204508 / S288c) (Baker's yeast): BPL1, Biotin--protein ligase (P48445)
- Schizosaccharomyces pombe (strain 972 / ATCC 24843) (Fission yeast): bpl1, Biotin--protein ligase (O14353)

Literature: PMID:22123817, PMID:14216436, PMID:10470036
